Drug group: Histamine receptor H1 antagonist
KEGG drug group DG01482

## Class
- Anti-allergic agent
- DG01557  Histamine receptor antagonist

## Members
- Thonzylamine
- D08587  Thonzylamine (INN)
- D01801  Thonzylamine hydrochloride (JAN/USAN)
- Mepyramine
- D08183  Mepyramine (INN)
- D05660  Pyrilamine maleate (USP)
- D08184  Mepyramine theophyllineacetate
- Tripelennamine
- D08645  Tripelennamine (INN)
- D02091  Tripelennamine hydrochloride (USP)
- D06246  Tripelennamine citrate
- Chloropyramine
- D07195  Chloropyramine (INN)
- D07679  Chloropyramine hydrochloride
- Promethazine
- D00494  Promethazine (JAN/INN)
- D00480  Promethazine hydrochloride (JP19/USP)  <JP/US>
- D01242  Promethazine teoclate (JAN/INN)
- D03290  Promethazine methylenedisalicylate (JAN)  <JP>
- D08432  Promethazine maleate
- D08768  Promethazine hibenzate  <JP>
- Dimetindene
- D07853  Dimetindene (INN)
- D01343  Dimethindene maleate (USAN); Dimetindene maleate (JAN)
- Clemastine
- D03535  Clemastine (USAN)
- D00666  Clemastine fumarate (JP19/USP)  <JP/US>
- Bamipine
- D07197  Bamipine (INN)
- D07492  Bamipine dihydrochloride
- D07493  Bamipine lactate
- Pheniramine
- D08355  Pheniramine (INN)
- D01174  Pheniramine maleate (JAN/USP)
- Isothipendyl
- D08091  Isothipendyl (INN)
- D01143  Isothipendyl hydrochloride (JAN)
- Diphenhydramine
- D00300  Diphenhydramine (JP19/INN)  <JP>
- D00669  Diphenhydramine hydrochloride (JP19/USP)  <JP/US>
- D02419  Diphenhydramine salicylate (JAN)
- D03285  Diphenhydramine tannate (JP19)
- D03360  Diphenhydramine laurylsulfate (JAN)
- D03854  Diphenhydramine citrate (USP)
- D00520  Dimenhydrinate (JP19/USP/INN)  <JP/US>
- Chlorphenoxamine
- D07198  Chlorphenoxamine (INN)
- D07684  Chlorphenoxamine hydrochloride
- Levocabastine
- D08117  Levocabastine (INN)
- D01717  Levocabastine hydrochloride (JAN/USP)  <JP>
- Azelastine
- D07483  Azelastine (INN)
- D00659  Azelastine hydrochloride (JP19/USP)  <JP/US>
- Antazoline
- D07458  Antazoline (INN)
- D02950  Antazoline phosphate (USP)
- D07459  Antazoline hydrochloride
- Olopatadine
- D08293  Olopatadine (INN)
- D01192  Olopatadine hydrochloride (JP19/USP)  <JP/US>
- D03166  Bromodiphenhydramine hydrochloride (USP)
- Diphenylpyraline
- D07862  Diphenylpyraline (INN)
- D01172  Diphenylpyraline hydrochloride (JAN)
- D01627  Diphenylpyraline teoclate (JAN)
- Carbinoxamine
- D07617  Carbinoxamine (INN)
- D01336  Carbinoxamine maleate (JAN/USP)  <US>
- D09808  Carbinoxamine diphenyldisulfonate (JAN)
- Doxylamine
- D07878  Doxylamine (INN)
- D02327  Doxylamine succinate (USP)
- Brompheniramine
- D07543  Brompheniramine (INN)
- D00663  Brompheniramine maleate (USP)
- Dexchlorpheniramine
- D07803  Dexchlorpheniramine (INN)
- D00668  Dexchlorpheniramine maleate (USP); d-Chlorpheniramine maleate (JP19)  <JP/US>
- Chlorphenamine
- D07398  Chlorphenamine (INN)
- D00665  Chlorpheniramine maleate (JP19/USP)  <JP>
- D03475  Chlorpheniramine polistirex (USAN)
- D03704  Dexbrompheniramine maleate (USP)
- Alimemazine
- D07125  Alimemazine (INN); Trimeprazine (BAN)
- D02245  Trimeprazine tartrate (USP); Alimemazine tartrate (JP19)  <JP>
- D01324  Mequitazine (JP19/INN)  <JP>
- Buclizine
- D07547  Buclizine (INN)
- D02089  Buclizine hydrochloride (USAN)
- Cyclizine
- D03621  Cyclizine (INN)
- D02090  Cyclizine lactate (BAN)
- D03622  Cyclizine hydrochloride (USP)
- Meclozine
- D08163  Meclozine (BAN)
- D01317  Meclizine hydrochloride (JAN/USP)  <US>
- D01773  Oxatomide (JAN/USAN/INN)  <JP>
- Cetirizine
- D07662  Cetirizine (INN)
- D00664  Cetirizine hydrochloride (JP19/USP)  <JP/US>
- Levocetirizine
- D07402  Levocetirizine (USAN/INN)
- D08118  Levocetirizine dihydrochloride (USP); Levocetirizine hydrochloride (JAN)  <JP/US>
- Cyproheptadine
- D07765  Cyproheptadine (INN)
- D02234  Cyproheptadine hydrochloride (JP19/USP)  <JP/US>
- Phenindamine
- D08353  Phenindamine (INN)
- D02148  Phenindamine tartrate (USAN)
- Triprolidine
- D08648  Triprolidine (INN)
- D01782  Triprolidine hydrochloride (USP); Triprolidine hydrochloride hydrate (JAN)
- Azatadine
- D07482  Azatadine (INN)
- D00662  Azatadine maleate (USP)
- D00234  Astemizole (JAN/USP/INN)
- D00521  Terfenadine (JAN/USAN/INN)
- D00364  Loratadine (JAN/USP/INN)  <JP/US>
- Mebhydrolin
- D08161  Mebhydrolin (INN)
- D01786  Mebhydrolin napadisilate (JAN)
- Deptropine
- D07404  Deptropine (INN)
- D07790  Deptropine citrate
- Ketotifen
- D08105  Ketotifen (INN)
- D01332  Ketotifen fumarate (JP19/USAN)  <JP>
- D02760  Acrivastine (USAN/INN)
- D01478  Ebastine (JP19/USAN/INN)  <JP>
- D07406  Pimethixene (INN)
- Epinastine
- D07900  Epinastine (INN)
- D01713  Epinastine hydrochloride (JAN)  <JP/US>
- D01117  Mizolastine (JAN/INN)
- Fexofenadine
- D07958  Fexofenadine (INN)
- D00671  Fexofenadine hydrochloride (JP19/USP)  <JP>
- D03693  Desloratadine (JAN/USP/INN)  <JP/US>
- Rupatadine
- D07407  Rupatadine (USAN/INN)
- D08497  Rupatadine fumarate (JAN/USAN)  <JP>
- D09570  Bilastine (JAN/INN)  <JP>
- Emedastine
- D07890  Emedastine (INN)
- D02249  Emedastine difumarate (JP19/USP)  <JP>
- D06552  Alcaftadine (JAN/USAN/INN)  <US>
- Ketanserin
- D02363  Ketanserin (USAN/INN)
- D08099  Ketanserin tartrate
- Dimetotiazine
- D07854  Dimetotiazine (INN)
- D01902  Fonazine mesylate (USAN); Dimetotiazine mesilate (JAN)  <JP>
- Chlorpromazine
- D00270  Chlorpromazine (USP/INN)
- D00789  Chlorpromazine hydrochloride (JP19/USP)  <JP/US>
- D03274  Chlorpromazine hibenzate (JAN)
- D04034  Chlorpromazine phenolphthalinate (JAN)  <JP>
- D09819  Chlorpromazine tannate (JAN)
- Olanzapine
- D00454  Olanzapine (JAN/USP/INN)  <JP/US>
- D06623  Olanzapine pamoate (USAN)  <US>
- Quetiapine
- D08456  Quetiapine (INN)
- D00458  Quetiapine fumarate (JP19/USP)  <JP/US>
- Hydroxyzine
- D08054  Hydroxyzine (INN)
- D00672  Hydroxyzine hydrochloride (JP19/USP)  <JP/US>
- D01096  Hydroxyzine pamoate (JP19/USP)  <JP/US>
- Opipramol
- D08297  Opipramol (INN)
- D01477  Opipramol hydrochloride (JAN/USAN)
- Cinnarizine
- D01295  Cinnarizine (JAN/USAN/INN)
- D07734  Cinnarizine dihydrochloride
- Bepotastine
- D09705  Bepotastine (USAN/INN)
- D01654  Bepotastine besylate (USAN); Bepotastine besilate (JP19)  <JP/US>
- Homochlorcyclizine
- D08041  Homochlorcyclizine (INN)
- D01460  Homochlorcyclizine hydrochloride (JP19)
- D04494  Icotidine (USAN)
- D05196  Noberastine (USAN/INN)
- D05742  Rocastine hydrochloride (USAN)
- D06021  Tecastemizole (USAN/INN)
- D06063  Temelastine (USAN/INN)
- D07860  Dioxopromethazine hydrochloride
